Pathway: coenzyme A biosynthesis
Organism: Methanocorpusculum labreanum (strain ATCC 43576 / DSM 4855 / Z)

Class: Cofactor biosynthesis

Member: GTP-dependent dephospho-CoA kinase, gene Mlab_0656, UniProt A2SR73, EC 2.7.1.237
  3'-dephospho-CoA + GTP = GDP + CoA + H(+) [RHEA:61156]
  Function: Catalyzes the GTP-dependent phosphorylation of the 3'-hydroxyl group of dephosphocoenzyme A to form coenzyme A (CoA).
  Evidence for the pathway: by sequence model
Member: Probable L-tyrosine/L-aspartate decarboxylase, gene mfnA (Mlab_1545), UniProt A2STQ3, EC 4.1.1.11, 4.1.1.25
  L-tyrosine + H(+) = tyramine + CO2 [RHEA:14345]
  L-aspartate + H(+) = beta-alanine + CO2 [RHEA:19497]
  Cofactors: pyridoxal 5'-phosphate
  Function: Catalyzes the decarboxylation of L-tyrosine to produce tyramine for methanofuran biosynthesis. Can also catalyze the decarboxylation of L-aspartate to produce beta-alanine for coenzyme A (CoA) biosynthesis.
  Evidence for the pathway: by sequence model
